RNF217-AS1 (Homo sapiens): relations recorded in Comparative Toxicogenomics Database

RNF217-AS1 is affected by O-methyleugenol [PMID 32234424]; aflatoxin B1 [PMID 32234424]; benzo[a]pyrene [PMID 32234424]; triclosan [PMID 30510588].